Candidate Homo sapiens genes, from OCR of the figure and alias matching: SESN2, CASTOR1, SKP2, RNF152, CASTOR2, SLC38A9, LAMTOR5, SLC7A5, SLC3A2, FNIP2, FLCN

Caption: Amino acid pathway interaction with mTORC1. Created with BioRender.com. Adapted from https://www.genome.jp/pathway/hsa04150 (accessed on 30 January 2024)
Paper: The mTOR Pathway: A Common Link Between Alzheimer’s Disease and Down Syndrome. Abigail J. Wohlfert, et al. J Clin Med. 2024 Oct;13(20). PMC11508835, F4
Pathway figure: Amino acid pathway interaction with mTORC1
